MNXR195582: tartrate dehydrogenase

Reaction: NADH + (2R)-2-hydroxy-3-oxosuccinic acid = H(+) + (2R,3R)-tartrate + NAD(+)
Mass and charge balanced.
Compounds:
- NADH (MNXM10; chebi:57945), C21H27N7O14P2, charge -2, SMILES NC(=O)C1=CN([C@@H]2O[C@H](COP(=O)([O-])OP(=O)([O-])OC[C@H]3O[C@@H](N4C=NC5=C4N=CN=C5N)[C@H](O)[C@@H]3O)[C@@H](O)[C@H]2O)C=CC1
- (2R)-2-hydroxy-3-oxosuccinic acid (MNXM1369022; chebi:49012), C4H4O6, charge 0, SMILES O=C(O)C(=O)[C@@H](O)C(=O)O
- H(+) (MNXM1; mnx:PROTON), H, charge 1, SMILES [H+]
- (2R,3R)-tartrate (MNXM737997; chebi:30924), C4H4O6, charge -2, SMILES O=C([O-])[C@H](O)[C@@H](O)C(=O)[O-]
- NAD(+) (MNXM8; chebi:57540), C21H26N7O14P2, charge -1, SMILES NC(=O)C1=CC=C[N+]([C@@H]2O[C@H](COP(=O)([O-])OP(=O)([O-])OC[C@H]3O[C@@H](N4C=NC5=C4N=CN=C5N)[C@H](O)[C@@H]3O)[C@@H](O)[C@H]2O)=C1
EC numbers: 1.1.1.93 (tartrate dehydrogenase)

The same reaction in each source database:
- MetaCyc TARTRATE-DEHYDROGENASE-RXN: NAD+ + L-tartrate <=> H+ + NADH + (3R)-oxaloglycolate
